Lipids PhosphatidyletanolaminePhosphatidylserineMetabolism in an unnamed organism (part 2 of 2)
Subsystem of plata_orig_xml (BioModels MODEL2408040005), a genome-scale metabolic model of an unnamed organism. It holds 145 reactions and 34 genes.

reaction | equation | compartment | EC | gene rule | PMID
LPLIPAL1A181pp: lysophospholipase | 1 octadec 11 enoyl sn glycerol 3 phosphate + H2O => Glycerol 3 phosphate + H + octadecenoate n C181 | cytoplasm | 3.1.1.5 | (PF07_0005) or (PF07_0040) or (PF10_0379) or (PF14_0017) or (PF14_0737) or (PF14_0738) | -
LPLIPAL2A120: lysophospholipase | 2 dodecanoyl sn glycerol 3 phosphate + H2O => Dodecanoate n C120 + Glycerol 3 phosphate + 2 H | cytoplasm | 3.1.1.5 | (PF07_0005) or (PF07_0040) or (PF10_0379) or (PF14_0017) or (PF14_0737) or (PF14_0738) | -
LPLIPAL2A140: lysophospholipase | 2 tetradecanoyl sn glycerol 3 phosphate + H2O => Glycerol 3 phosphate + 2 H + tetradecanoate n C140 | cytoplasm | 3.1.1.5 | (PF07_0005) or (PF07_0040) or (PF10_0379) or (PF14_0017) or (PF14_0737) or (PF14_0738) | -
LPLIPAL2A141: lysophospholipase | 2 tetradec 7 enoyl sn glycerol 3 phosphate + H2O => Glycerol 3 phosphate + 2 H + tetradecenoate n C141 | cytoplasm | 3.1.1.5 | (PF07_0005) or (PF07_0040) or (PF10_0379) or (PF14_0017) or (PF14_0737) or (PF14_0738) | -
LPLIPAL2A160: lysophospholipase | 2 hexadecanoyl sn glycerol 3 phosphate + H2O => Glycerol 3 phosphate + 2 H + Hexadecanoate n C160 | cytoplasm | 3.1.1.5 | (PF07_0005) or (PF07_0040) or (PF10_0379) or (PF14_0017) or (PF14_0737) or (PF14_0738) | -
LPLIPAL2A161: lysophospholipase | 2 hexadec 9 enoyl sn glycerol 3 phosphate + H2O => Glycerol 3 phosphate + 2 H + Hexadecenoate n C161 | cytoplasm | 3.1.1.5 | (PF07_0005) or (PF07_0040) or (PF10_0379) or (PF14_0017) or (PF14_0737) or (PF14_0738) | -
LPLIPAL2A180: lysophospholipase | 2 octadecanoyl sn glycerol 3 phosphate + H2O => Glycerol 3 phosphate + 2 H + octadecanoate n C180 | cytoplasm | 3.1.1.5 | (PF07_0005) or (PF07_0040) or (PF10_0379) or (PF14_0017) or (PF14_0737) or (PF14_0738) | -
LPLIPAL2A181: lysophospholipase | 2 octadec 11 enoyl sn glycerol 3 phosphate + H2O => Glycerol 3 phosphate + 2 H + octadecenoate n C181 | cytoplasm | 3.1.1.5 | (PF07_0005) or (PF07_0040) or (PF10_0379) or (PF14_0017) or (PF14_0737) or (PF14_0738) | -
LPLIPAL2E120: lysophospholipase | 2 Acyl sn glycero 3 phosphoethanolamine n C120 + H2O => Dodecanoate n C120 + sn Glycero 3 phosphoethanolamine + H | cytoplasm | 3.1.1.5 | (PF07_0005) or (PF07_0040) or (PF10_0379) or (PF14_0017) or (PF14_0737) or (PF14_0738) | -
LPLIPAL2E140: lysophospholipase | 2 Acyl sn glycero 3 phosphoethanolamine n C140 + H2O => sn Glycero 3 phosphoethanolamine + H + tetradecanoate n C140 | cytoplasm | 3.1.1.5 | (PF07_0005) or (PF07_0040) or (PF10_0379) or (PF14_0017) or (PF14_0737) or (PF14_0738) | -
LPLIPAL2E141: lysophospholipase | 2 Acyl sn glycero 3 phosphoethanolamine n C141 + H2O => sn Glycero 3 phosphoethanolamine + H + tetradecenoate n C141 | cytoplasm | 3.1.1.5 | (PF07_0005) or (PF07_0040) or (PF10_0379) or (PF14_0017) or (PF14_0737) or (PF14_0738) | -
LPLIPAL2E160: lysophospholipase | 2 Acyl sn glycero 3 phosphoethanolamine n C160 + H2O => sn Glycero 3 phosphoethanolamine + H + Hexadecanoate n C160 | cytoplasm | 3.1.1.5 | (PF07_0005) or (PF07_0040) or (PF10_0379) or (PF14_0017) or (PF14_0737) or (PF14_0738) | -
LPLIPAL2E161: lysophospholipase | 2 Acyl sn glycero 3 phosphoethanolamine n C161 + H2O => sn Glycero 3 phosphoethanolamine + H + Hexadecenoate n C161 | cytoplasm | 3.1.1.5 | (PF07_0005) or (PF07_0040) or (PF10_0379) or (PF14_0017) or (PF14_0737) or (PF14_0738) | -
LPLIPAL2E180: lysophospholipase | 2 Acyl sn glycero 3 phosphoethanolamine n C180 + H2O => sn Glycero 3 phosphoethanolamine + H + octadecanoate n C180 | cytoplasm | 3.1.1.5 | (PF07_0005) or (PF07_0040) or (PF10_0379) or (PF14_0017) or (PF14_0737) or (PF14_0738) | -
LPLIPAL2E181: lysophospholipase | 2 Acyl sn glycero 3 phosphoethanolamine n C181 + H2O => sn Glycero 3 phosphoethanolamine + H + octadecenoate n C181 | cytoplasm | 3.1.1.5 | (PF07_0005) or (PF07_0040) or (PF10_0379) or (PF14_0017) or (PF14_0737) or (PF14_0738) | -
LPLIPAL2G120: lysophospholipase | 2 Acyl sn glycero 3 phosphoglycerol n C120 + H2O => Dodecanoate n C120 + Glycerophosphoglycerol + H | cytoplasm | 3.1.1.5 | (PF07_0005) or (PF07_0040) or (PF10_0379) or (PF14_0017) or (PF14_0737) or (PF14_0738) | -
GPDDA4: Glycerophosphodiester phosphodiesterase (Glycerophosphoglycerol) | Glycerophosphoglycerol + H2O => Glycerol 3 phosphate + Glycerol + H | cytoplasm | 3.1.4.46 | PF14_0060 | -
LPLIPAL2G140: lysophospholipase | 2 Acyl sn glycero 3 phosphoglycerol n C140 + H2O => Glycerophosphoglycerol + H + tetradecanoate n C140 | cytoplasm | 3.1.1.5 | (PF07_0005) or (PF07_0040) or (PF10_0379) or (PF14_0017) or (PF14_0737) or (PF14_0738) | -
LPLIPAL2G141: lysophospholipase | 2 Acyl sn glycero 3 phosphoglycerol n C141 + H2O => Glycerophosphoglycerol + H + tetradecenoate n C141 | cytoplasm | 3.1.1.5 | (PF07_0005) or (PF07_0040) or (PF10_0379) or (PF14_0017) or (PF14_0737) or (PF14_0738) | -
LPLIPAL2G160: lysophospholipase | 2 Acyl sn glycero 3 phosphoglycerol n C160 + H2O => Glycerophosphoglycerol + H + Hexadecanoate n C160 | cytoplasm | 3.1.1.5 | (PF07_0005) or (PF07_0040) or (PF10_0379) or (PF14_0017) or (PF14_0737) or (PF14_0738) | -
LPLIPAL2G161: lysophospholipase | 2 Acyl sn glycero 3 phosphoglycerol n C161 + H2O => Glycerophosphoglycerol + H + Hexadecenoate n C161 | cytoplasm | 3.1.1.5 | (PF07_0005) or (PF07_0040) or (PF10_0379) or (PF14_0017) or (PF14_0737) or (PF14_0738) | -
LPLIPAL2G180: lysophospholipase | 2 Acyl sn glycero 3 phosphoglycerol n C180 + H2O => Glycerophosphoglycerol + H + octadecanoate n C180 | cytoplasm | 3.1.1.5 | (PF07_0005) or (PF07_0040) or (PF10_0379) or (PF14_0017) or (PF14_0737) or (PF14_0738) | -
LPLIPAL2G181: lysophospholipase | 2 Acyl sn glycero 3 phosphoglycerol n C181 + H2O => Glycerophosphoglycerol + H + octadecenoate n C181 | cytoplasm | 3.1.1.5 | (PF07_0005) or (PF07_0040) or (PF10_0379) or (PF14_0017) or (PF14_0737) or (PF14_0738) | -
PIPLC: phospholipase C | H2O + phosphatidylinositol => diacylglycerol + H + 1D myo Inositol 1 phosphate | cytoplasm | 3.1.4.3 | PF10_0132 | -
DGAT | LipidCoa + diacylglycerol => Coenzyme_A + triacylglycerol | cytoplasm | - | - | -
PLIPA2G120pp: phospholipase A2 | H2O + Phosphatidylglycerol didodecanoyl n C120 => 1 Acyl sn glycero 3 phosphoglycerol n C120 + Dodecanoate n C120 + H | cytoplasm | 3.1.1.4 | PFB0410c | -
LPLIPAL1G120pp: lysophospholipase | 1 Acyl sn glycero 3 phosphoglycerol n C120 + H2O => Dodecanoate n C120 + Glycerophosphoglycerol + H | cytoplasm | 3.1.1.5 | (PF07_0005) or (PF07_0040) or (PF10_0379) or (PF14_0017) or (PF14_0737) or (PF14_0738) | -
PLIPA2G140pp: phospholipase A2 | H2O + Phosphatidylglycerol ditetradecanoyl n C140 => 1 Acyl sn glycero 3 phosphoglycerol n C140 + H + tetradecanoate n C140 | cytoplasm | 3.1.1.4 | PFB0410c | -
LPLIPAL1G140pp: lysophospholipase | 1 Acyl sn glycero 3 phosphoglycerol n C140 + H2O => Glycerophosphoglycerol + H + tetradecanoate n C140 | cytoplasm | 3.1.1.5 | (PF07_0005) or (PF07_0040) or (PF10_0379) or (PF14_0017) or (PF14_0737) or (PF14_0738) | -
PLIPA2G141pp: phospholipase A2 | H2O + Phosphatidylglycerol ditetradec 7 enoyl n C141 => 1 Acyl sn glycero 3 phosphoglycerol n C141 + H + tetradecenoate n C141 | cytoplasm | 3.1.1.4 | PFB0410c | -
LPLIPAL1G141pp: lysophospholipase | 1 Acyl sn glycero 3 phosphoglycerol n C141 + H2O => Glycerophosphoglycerol + H + tetradecenoate n C141 | cytoplasm | 3.1.1.5 | (PF07_0005) or (PF07_0040) or (PF10_0379) or (PF14_0017) or (PF14_0737) or (PF14_0738) | -
PLIPA2G160pp: phospholipase A2 | H2O + Phosphatidylglycerol dihexadecanoyl n C160 => 1 Acyl sn glycero 3 phosphoglycerol n C160 + H + Hexadecanoate n C160 | cytoplasm | 3.1.1.4 | PFB0410c | -
LPLIPAL1G160pp: lysophospholipase | 1 Acyl sn glycero 3 phosphoglycerol n C160 + H2O => Glycerophosphoglycerol + H + Hexadecanoate n C160 | cytoplasm | 3.1.1.5 | (PF07_0005) or (PF07_0040) or (PF10_0379) or (PF14_0017) or (PF14_0737) or (PF14_0738) | -
PLIPA2G161pp: phospholipase A2 | H2O + Phosphatidylglycerol dihexadec 9 enoyl n C161 => 1 Acyl sn glycero 3 phosphoglycerol n C161 + H + Hexadecenoate n C161 | cytoplasm | 3.1.1.4 | PFB0410c | -
LPLIPAL1G161pp: lysophospholipase | 1 Acyl sn glycero 3 phosphoglycerol n C161 + H2O => Glycerophosphoglycerol + H + Hexadecenoate n C161 | cytoplasm | 3.1.1.5 | (PF07_0005) or (PF07_0040) or (PF10_0379) or (PF14_0017) or (PF14_0737) or (PF14_0738) | -
PLIPA2G180pp: phospholipase A2 | H2O + Phosphatidylglycerol dioctadecanoyl n C180 => 1 Acyl sn glycero 3 phosphoglycerol n C180 + H + octadecanoate n C180 | cytoplasm | 3.1.1.4 | PFB0410c | -
LPLIPAL1G180pp: lysophospholipase | 1 Acyl sn glycero 3 phosphoglycerol n C180 + H2O => Glycerophosphoglycerol + H + octadecanoate n C180 | cytoplasm | 3.1.1.5 | (PF07_0005) or (PF07_0040) or (PF10_0379) or (PF14_0017) or (PF14_0737) or (PF14_0738) | -
PLIPA2G181pp: phospholipase A2 | H2O + Phosphatidylglycerol dioctadec 11 enoyl n C181 => 1 Acyl sn glycero 3 phosphoglycerol n C181 + H + octadecenoate n C181 | cytoplasm | 3.1.1.4 | PFB0410c | -
LPLIPAL1G181pp: lysophospholipase | 1 Acyl sn glycero 3 phosphoglycerol n C181 + H2O => Glycerophosphoglycerol + H + octadecenoate n C181 | cytoplasm | 3.1.1.5 | (PF07_0005) or (PF07_0040) or (PF10_0379) or (PF14_0017) or (PF14_0737) or (PF14_0738) | -
LPLIPAL2ATE120: lysophospholipase | 2 Acyl sn glycero 3 phosphoethanolamine n C120 + Phosphatidylglycerol didodecanoyl n C120 => acyl phosphatidylglycerol n C120 + sn Glycero 3 phosphoethanolamine | cytoplasm | 3.1.1.5 | (PF07_0005) or (PF07_0040) or (PF10_0379) or (PF14_0017) or (PF14_0737) or (PF14_0738) | -
LPLIPAL2ATE140: lysophospholipase | 2 Acyl sn glycero 3 phosphoethanolamine n C140 + Phosphatidylglycerol ditetradecanoyl n C140 => acyl phosphatidylglycerol n C140 + sn Glycero 3 phosphoethanolamine | cytoplasm | 3.1.1.5 | (PF07_0005) or (PF07_0040) or (PF10_0379) or (PF14_0017) or (PF14_0737) or (PF14_0738) | -
LPLIPAL2ATE141: lysophospholipase | 2 Acyl sn glycero 3 phosphoethanolamine n C141 + Phosphatidylglycerol ditetradec 7 enoyl n C141 => acyl phosphatidylglycerol n C141 + sn Glycero 3 phosphoethanolamine | cytoplasm | 3.1.1.5 | (PF07_0005) or (PF07_0040) or (PF10_0379) or (PF14_0017) or (PF14_0737) or (PF14_0738) | -
LPLIPAL2ATE160: lysophospholipase | 2 Acyl sn glycero 3 phosphoethanolamine n C160 + Phosphatidylglycerol dihexadecanoyl n C160 => acyl phosphatidylglycerol n C160 + sn Glycero 3 phosphoethanolamine | cytoplasm | 3.1.1.5 | (PF07_0005) or (PF07_0040) or (PF10_0379) or (PF14_0017) or (PF14_0737) or (PF14_0738) | -
LPLIPAL2ATE161: lysophospholipase | 2 Acyl sn glycero 3 phosphoethanolamine n C161 + Phosphatidylglycerol dihexadec 9 enoyl n C161 => acyl phosphatidylglycerol n C161 + sn Glycero 3 phosphoethanolamine | cytoplasm | 3.1.1.5 | (PF07_0005) or (PF07_0040) or (PF10_0379) or (PF14_0017) or (PF14_0737) or (PF14_0738) | -
LPLIPAL2ATE180: lysophospholipase | 2 Acyl sn glycero 3 phosphoethanolamine n C180 + Phosphatidylglycerol dioctadecanoyl n C180 => acyl phosphatidylglycerol n C180 + sn Glycero 3 phosphoethanolamine | cytoplasm | 3.1.1.5 | (PF07_0005) or (PF07_0040) or (PF10_0379) or (PF14_0017) or (PF14_0737) or (PF14_0738) | -
LPLIPAL2ATE181: lysophospholipase | 2 Acyl sn glycero 3 phosphoethanolamine n C181 + Phosphatidylglycerol dioctadec 11 enoyl n C181 => acyl phosphatidylglycerol n C181 + sn Glycero 3 phosphoethanolamine | cytoplasm | 3.1.1.5 | (PF07_0005) or (PF07_0040) or (PF10_0379) or (PF14_0017) or (PF14_0737) or (PF14_0738) | -
LPLIPAL2ATG120: lysophospholipase | 2 Acyl sn glycero 3 phosphoglycerol n C120 + Phosphatidylglycerol didodecanoyl n C120 => acyl phosphatidylglycerol n C120 + Glycerophosphoglycerol | cytoplasm | 3.1.1.5 | (PF07_0005) or (PF07_0040) or (PF10_0379) or (PF14_0017) or (PF14_0737) or (PF14_0738) | -
LPLIPAL2ATG140: lysophospholipase | 2 Acyl sn glycero 3 phosphoglycerol n C140 + Phosphatidylglycerol ditetradecanoyl n C140 => acyl phosphatidylglycerol n C140 + Glycerophosphoglycerol | cytoplasm | 3.1.1.5 | (PF07_0005) or (PF07_0040) or (PF10_0379) or (PF14_0017) or (PF14_0737) or (PF14_0738) | -
LPLIPAL2ATG141: lysophospholipase | 2 Acyl sn glycero 3 phosphoglycerol n C141 + Phosphatidylglycerol ditetradec 7 enoyl n C141 => acyl phosphatidylglycerol n C141 + Glycerophosphoglycerol | cytoplasm | 3.1.1.5 | (PF07_0005) or (PF07_0040) or (PF10_0379) or (PF14_0017) or (PF14_0737) or (PF14_0738) | -
LPLIPAL2ATG160: lysophospholipase | 2 Acyl sn glycero 3 phosphoglycerol n C160 + Phosphatidylglycerol dihexadecanoyl n C160 => acyl phosphatidylglycerol n C160 + Glycerophosphoglycerol | cytoplasm | 3.1.1.5 | (PF07_0005) or (PF07_0040) or (PF10_0379) or (PF14_0017) or (PF14_0737) or (PF14_0738) | -
LPLIPAL2ATG161: lysophospholipase | 2 Acyl sn glycero 3 phosphoglycerol n C161 + Phosphatidylglycerol dihexadec 9 enoyl n C161 => acyl phosphatidylglycerol n C161 + Glycerophosphoglycerol | cytoplasm | 3.1.1.5 | (PF07_0005) or (PF07_0040) or (PF10_0379) or (PF14_0017) or (PF14_0737) or (PF14_0738) | -
LPLIPAL2ATG180: lysophospholipase | 2 Acyl sn glycero 3 phosphoglycerol n C180 + Phosphatidylglycerol dioctadecanoyl n C180 => acyl phosphatidylglycerol n C180 + Glycerophosphoglycerol | cytoplasm | 3.1.1.5 | (PF07_0005) or (PF07_0040) or (PF10_0379) or (PF14_0017) or (PF14_0737) or (PF14_0738) | -
FACOAL100t2pp[ap] | ATP + Coenzyme_A + Decanoate n C100 => AMP + Decanoyl CoA n C100CoA + Diphosphate | apicoplast | 6.2.1.3 | (MAL13P1_485) or (PF07_0129) or (PF14_0751) or (PF14_0761) or (PFB0685c) or (PFB0695c) or (PFC0050c) or (PFD0085c) or (PFE1250w) or (PFF0945c) or (PFL1880w) or (PFL2570w) or (PFL0035c) | -
FACOAL120t2pp[ap] | ATP + Coenzyme_A + Dodecanoate n C120 => AMP + Dodecanoyl CoA n C120CoA + Diphosphate | apicoplast | 6.2.1.3 | (MAL13P1_485) or (PF07_0129) or (PF14_0751) or (PF14_0761) or (PFB0685c) or (PFB0695c) or (PFC0050c) or (PFD0085c) or (PFE1250w) or (PFF0945c) or (PFL1880w) or (PFL2570w) or (PFL0035c) | -
FACOAL140t2pp[ap] | ATP + Coenzyme_A + tetradecanoate n C140 => AMP + Diphosphate + Tetradecanoyl CoA n C140CoA | apicoplast | 6.2.1.3 | (MAL13P1_485) or (PF07_0129) or (PF14_0751) or (PF14_0761) or (PFB0685c) or (PFB0695c) or (PFC0050c) or (PFD0085c) or (PFE1250w) or (PFF0945c) or (PFL1880w) or (PFL2570w) or (PFL0035c) | -
FACOAL141t2pp[ap] | ATP + Coenzyme_A + tetradecenoate n C141 => AMP + Diphosphate + Tetradecenoyl CoA n C141CoA | apicoplast | 6.2.1.3 | (MAL13P1_485) or (PF07_0129) or (PF14_0751) or (PF14_0761) or (PFB0685c) or (PFB0695c) or (PFC0050c) or (PFD0085c) or (PFE1250w) or (PFF0945c) or (PFL1880w) or (PFL2570w) or (PFL0035c) | -
FACOAL160t2pp[ap] | ATP + Coenzyme_A + Hexadecanoate n C160 => AMP + Palmitoyl CoA n C160CoA + Diphosphate | apicoplast | 6.2.1.3 | (MAL13P1_485) or (PF07_0129) or (PF14_0751) or (PF14_0761) or (PFB0685c) or (PFB0695c) or (PFC0050c) or (PFD0085c) or (PFE1250w) or (PFF0945c) or (PFL1880w) or (PFL2570w) or (PFL0035c) | -
FACOAL161t2pp[ap] | ATP + Coenzyme_A + Hexadecenoate n C161 => AMP + Hexadecenoyl CoA n C161CoA + Diphosphate | apicoplast | 6.2.1.3 | (MAL13P1_485) or (PF07_0129) or (PF14_0751) or (PF14_0761) or (PFB0685c) or (PFB0695c) or (PFC0050c) or (PFD0085c) or (PFE1250w) or (PFF0945c) or (PFL1880w) or (PFL2570w) or (PFL0035c) | -
FACOAL180t2pp[ap] | ATP + Coenzyme_A + octadecanoate n C180 => AMP + Diphosphate + Stearoyl CoA n C180CoA | apicoplast | 6.2.1.3 | (MAL13P1_485) or (PF07_0129) or (PF14_0751) or (PF14_0761) or (PFB0685c) or (PFB0695c) or (PFC0050c) or (PFD0085c) or (PFE1250w) or (PFF0945c) or (PFL1880w) or (PFL2570w) or (PFL0035c) | -
FACOAL181t2pp[ap] | ATP + Coenzyme_A + octadecenoate n C181 => AMP + Octadecenoyl CoA n C181CoA + Diphosphate | apicoplast | 6.2.1.3 | (MAL13P1_485) or (PF07_0129) or (PF14_0751) or (PF14_0761) or (PFB0685c) or (PFB0695c) or (PFC0050c) or (PFD0085c) or (PFE1250w) or (PFF0945c) or (PFL1880w) or (PFL2570w) or (PFL0035c) | -
FACOAL60t2pp[ap] | ATP + Coenzyme_A + Hexanoate n C60 => AMP + Hexanoyl CoA n C60CoA + Diphosphate | apicoplast | 6.2.1.3 | (MAL13P1_485) or (PF07_0129) or (PF14_0751) or (PF14_0761) or (PFB0685c) or (PFB0695c) or (PFC0050c) or (PFD0085c) or (PFE1250w) or (PFF0945c) or (PFL1880w) or (PFL2570w) or (PFL0035c) | -
FACOAL80t2pp[ap] | ATP + Coenzyme_A + octanoate n C80 => AMP + Octanoyl CoA n C80CoA + Diphosphate | apicoplast | 6.2.1.3 | (MAL13P1_485) or (PF07_0129) or (PF14_0751) or (PF14_0761) or (PFB0685c) or (PFB0695c) or (PFC0050c) or (PFD0085c) or (PFE1250w) or (PFF0945c) or (PFL1880w) or (PFL2570w) or (PFL0035c) | -
GPDDA1: Glycerophosphodiester phosphodiesterase (Glycerophosphocholine) | sn Glycero 3 phosphocholine + H2O => Choline + Glycerol 3 phosphate + H | cytoplasm | 3.1.4.46 | PF14_0060 | -
GPDDA3: Glycerophosphodiester phosphodiesterase (Glycerophosphoserine) | Glycerophosphoserine + H2O => Glycerol 3 phosphate + H + L_Serine | cytoplasm | 3.1.4.46 | PF14_0060 | -
GPDDA5: Glycerophosphodiester phosphodiesterase (Glycerophosphoinositol) | sn Glycero 3 phospho 1 inositol + H2O => Glycerol 3 phosphate + H + myo_Inositol | cytoplasm | 3.1.4.46 | PF14_0060 | -